APP protein-protein interaction networks
Amyloid precursor protein interaction network in human testis: sentinel proteins for male reproduction. Joana Vieira Silva, et al. BMC Bioinformatics. 2015;16(1):12. PMC4384327, F3

APP protein-protein interaction networks. (a) Local APP/APLP2 network. Proteins with light orange (M1) and dark orange (M4) are mostly involved in G-protein coupled receptor protein signaling pathway (Biological Process; BP) and located at the plasma membrane (Cellular Component; CC). Proteins with light green (M2) and dark green (M3) are mostly involved in regulation of apoptosis (BP) and located at the cell surface (CC). (b) Subnetwork of APP interactors involved in cell adhesion (BP) extracted from the extended APP/APLP2 protein-protein interaction network. (c) Subnetwork of APP interactors involved in vesicle-mediated transport (BP) extracted from the extended network. Red colored nodes represent the proteins from the YTH screen. Blue colored nodes indicate interactors extracted from the DBs. Node size represents relative degree of the nodes and the other interactions of nodes are neglected for the sake of simplicity. Dashed lines represent the interactions revealed by the YTH screening in human testis and solid lines are interactions from DBs. (d) Subnetwork of APP interactors involved in G-protein-coupled singnal pathways.

Candidate Homo sapiens genes, from OCR of the figure and alias matching: FPR2, LYPD3, CXCL12, NFASC, SPN, APLP2, RELN, FLOT2, HSPG2, APP, LAMA1, ADA, ACHE, STXBP1, DLG4, ADORA1, FTL, CXCL16, CD14, SNX17, CCL7, LPAR2, APOE, GSN, KALRN, HGS, DNM1, P2RX7, SORL1, SYNRG, SNCA, LRP8, DAB2
Candidate Mus musculus genes, from OCR of the figure and alias matching: Fpr2, Lypd3, cdm, Cxcl12, Nfasc, Spn, Aplp2, Reln, Flot2, Hspg2, App, Lama1, Ada, Ache, Stxbp1, Dlg4, Adora1, Cxcl16, Bcap31, Cd14, Snx17, Ccl7, Lpar2, Apoe, Gsn, Kalrn, Hgs, Dnm1, P2rx7, Sorl1, Synrg, Snca, Lrp8, Dab2
